A KEGG ortholog group

This ortholog is type III secretion system export apparatus protein.
KEGG ortholog K22508
Symbol: spaQ
